retinal dimer
Canis lupus familiaris, Comparative Toxicogenomics Database, MeSH C525876

Interactions in context:
- DHRS4 protein results in increased reduction of retinal dimer (PMID 17827741)
